MNXR99225: Fatty-acyl-CoA elongation (n-C20:5CoA)

Reaction: (7Z,10Z,13Z,16Z,19Z)-docosapentaenoyl-CoA (MNXM1104511) + CO2 (MNXM13) + 2 NADP(+) (MNXM5) + CoA (MNXM727276) + H2O (WATER) = (5Z,8Z,11Z,14Z,17Z)-eicosapentaenoyl-CoA (MNXM1105681) + malonyl-CoA (MNXM1106093) + 3 H(+) (MNXM1) + 2 NADPH (MNXM738702)
Mass and charge balanced.
Compounds:
- (7Z,10Z,13Z,16Z,19Z)-docosapentaenoyl-CoA (MNXM1104511; chebi:73870), C43H64N7O17P3S, charge -4, SMILES CC/C=C\C/C=C\C/C=C\C/C=C\C/C=C\CCCCCC(=O)SCCNC(=O)CCNC(=O)[C@H](O)C(C)(C)COP(=O)([O-])OP(=O)([O-])OC[C@H]1O[C@@H](N2C=NC3=C2N=CN=C3N)[C@H](O)[C@@H]1OP(=O)([O-])[O-]
- CO2 (MNXM13; chebi:16526), CO2, charge 0, SMILES O=C=O
- NADP(+) (MNXM5; chebi:58349), C21H25N7O17P3, charge -3, SMILES NC(=O)C1=CC=C[N+]([C@@H]2O[C@H](COP(=O)([O-])OP(=O)([O-])OC[C@H]3O[C@@H](N4C=NC5=C4N=CN=C5N)[C@H](OP(=O)([O-])[O-])[C@@H]3O)[C@@H](O)[C@H]2O)=C1
- CoA (MNXM727276; chebi:57287), C21H32N7O16P3S, charge -4, SMILES CC(C)(COP(=O)([O-])OP(=O)([O-])OC[C@H]1O[C@@H](N2C=NC3=C2N=CN=C3N)[C@H](O)[C@@H]1OP(=O)([O-])[O-])[C@@H](O)C(=O)NCCC(=O)NCCS
- H2O (WATER; mnx:WATER), H2O, charge 0, SMILES [H]O[H]
- (5Z,8Z,11Z,14Z,17Z)-eicosapentaenoyl-CoA (MNXM1105681; chebi:73862), C41H60N7O17P3S, charge -4, SMILES CC/C=C\C/C=C\C/C=C\C/C=C\C/C=C\CCCC(=O)SCCNC(=O)CCNC(=O)[C@H](O)C(C)(C)COP(=O)([O-])OP(=O)([O-])OC[C@H]1O[C@@H](N2C=NC3=C2N=CN=C3N)[C@H](O)[C@@H]1OP(=O)([O-])[O-]
- malonyl-CoA (MNXM1106093; chebi:57384), C24H33N7O19P3S, charge -5, SMILES CC(C)(COP(=O)([O-])OP(=O)([O-])OC[C@H]1O[C@@H](N2C=NC3=C2N=CN=C3N)[C@H](O)[C@@H]1OP(=O)([O-])[O-])[C@@H](O)C(=O)NCCC(=O)NCCSC(=O)CC(=O)[O-]
- H(+) (MNXM1; mnx:PROTON), H, charge 1, SMILES [H+]
- NADPH (MNXM738702; chebi:57783), C21H26N7O17P3, charge -4, SMILES NC(=O)C1=CN([C@@H]2O[C@H](COP(=O)([O-])OP(=O)([O-])OC[C@H]3O[C@@H](N4C=NC5=C4N=CN=C5N)[C@H](OP(=O)([O-])[O-])[C@@H]3O)[C@@H](O)[C@H]2O)C=CC1

The same reaction in each source database:
- BiGG FAEL205_cho (Fatty-acyl-CoA elongation (n-C20:5CoA)): CO2 CO2 + Coenzyme A + H2O H2O + 2 Nicotinamide adenine dinucleotide phosphate + Clupanodonyl CoA = 3 H+ + Malonyl CoA C24H33N7O19P3S + 2 Nicotinamide adenine dinucleotide phosphate - reduced + Timnodonyl coenzyme A
